Automatic matches of the figure's words to Homo sapiens gene names (unchecked): EIF2A, ATF6, ATF4

Caption: The core mechanisms of EMC function. The EMC facilitates the insertion and folding of TMDs with low hydrophobicity or multipass transmembrane proteins, a process that may involve substrate‐specific chaperones such as Sop4 and Gsf2. The UPR system comprises three sensors: IRE1α, PERK and ATF6. UPR activation inhibits global protein translation while enhancing the degradation of misfolded proteins. The ERAD system primarily functions through HRD1, which translocates misfolded proteins to the cytoplasm for degradation via the ubiquitin‐proteasome pathway
Paper: Roles of ER Membrane Protein Complex in Protein Biogenesis and Quality Control in the Lung and Beyond. Yan Qiao, et al. Cell Prolif. 2026 Jun;59(6). PMC13241820, F2
Pathway figure: Core mechanisms of EMC function
